Pathway figure: Signalling pathways and targets of botanical medicine flavonoids against CIRI-induced autophagy
Paper: Novel insight into the therapeutical potential of flavonoids from traditional Chinese medicine against cerebral ischemia/reperfusion injury. Jing Zhou, et al. Front Pharmacol. 2024;15(NA). PMC10937431, F3
Candidate Homo sapiens genes, from OCR of the figure and alias matching: MTOR, ULK1, ATG13, AMBRA1, ATG14, ATG16L1, ATG12, ATG5, ATG3, GABARAP

Caption: The signalling pathways and targets of botanical medicine flavonoids against CIRI-induced autophagy. Botanical medicine flavonoids alleviate CIRI-induced autophagy by upregulating LC3, LC3-Ⅱ, ULK1, AMPK, p-Akt, mTOR, Beclin1 and LC3-Ⅱ/LC3-Ⅰ ratio and downregulating LC3-Ⅱ/LC3-Ⅰ ratio, Beclin-1 through mediating the PI3K/Akt/mTOR pathway and AMPK-mTOR-ULK1 signalling pathway
